Reaction catalysed:
- dihydroisopentenyldehydrorhodopin + A = isopentenyldehydrorhodopin + AH2
- dihydrobisanhydrobacterioruberin + A = bisanhydrobacterioruberin + AH2
Rhea reactions: dihydroisopentenyldehydrorhodopin + A = isopentenyldehydrorhodopin + AH2 (RHEA:46968); dihydrobisanhydrobacterioruberin + A = bisanhydrobacterioruberin + AH2 (RHEA:46972)
Pathways recorded on its proteins:
- Carotenoid biosynthesis (1)

Swiss-Prot proteins (1 in 1 organisms):
- Haloarcula japonica (strain ATCC 49778 / DSM 6131 / JCM 7785 / NBRC 101032 / NCIMB 13157 / TR-1): crtD (A0A0A1GKA2)

This is EC 1.3.99.37, 1-hydroxy-2-isopentenylcarotenoid 3,4-desaturase.
Class: Oxidoreductases (EC 1.-.-.-) > Acting on the CH-CH group of donors (EC 1.3.-.-) > With other acceptors (EC 1.3.99.-)
Comments:
- The enzyme, isolated from the archaeon Haloarcula japonica, is involved in the biosynthesis of the C50 carotenoid bacterioruberin.
- In this pathway it catalyzes the desaturation of the C-3,4 double bond in dihydroisopentenyldehydrorhodopin and the desaturation of the C-3'-4' double bond in dihydrobisanhydrobacterioruberin.
